Data on one enzyme class from the literature (BRENDA) (part 6 of 12)
Reaction: L-leucine + 2-oxoglutarate = 4-methyl-2-oxopentanoate + L-glutamate
pH range in Pseudomonas sp.: 7.5-10 (the highest activity of PsBCAT for L-valine is observed at pH 8.5 in 50 mM Tris-HCl buffer, while it decreases significantly with pH values less than pH 7.5 or greater than pH 10.0 with only approximately 10% activity or even less) [Zheng 2019]
Temperature optimum in Pseudomonas sp.: 40 °C [Zheng 2019]; 30 °C (assay at) [Bezsudnova 2017]
Temperature range in Pseudomonas sp.: 22-50 °C (the PsBCAT activity decreases very quickly to approximately 30% at 50°C, maximal activity at about 40°C, active at room temperature (about 22°C)) [Zheng 2019]
Thermal stability in Pseudomonas sp.: 40 °C (the apparent melting temperature of the enzyme is 40°C determined by the method of fluorescence-based thermal stability assay) [Zheng 2019]
Crystal structure in Pseudomonas sp.: purified recombinant enzyme in complex with PLP, hanging drop vapor diffusion method, mixing of equal volumes of 12 mg/ml protein solution with reservoir solution containing 0.25 M ammonium citrate dibasic and 20% w/v PEG 3350, at 16°C, X-ray diffraction structure determination and analysis at 1.70 A resolution [Zheng 2019]
Cloning in Pseudomonas sp.: a synthetic PsBCAT gene is cloned and heterologously expressed in Escherichia coli strain BL21(DE3) as His-tagged fusion protein [Zheng 2019]
Purification in Pseudomonas sp.: partially [Koide 1977]; recombinant His-tagged enzyme from Escherichia coli strain BL21(DE3) by nickel affinity chrormatography [Zheng 2019]
Application in Pseudomonas sp.: synthesis (usage of PsBCAT in a coupled reaction with Bacillus subtilis ornithine aminotransferase (BsOrnAT), applied to synthesize L-tert-leucine and L-norvaline. The reaction mixture contains 0.5 M Tris-HCl buffer, pH 8.5, 0.1 M trimethylpyruvate or 2-oxovalerate, 20 mM sodium glutamate, 80 mM L-ornithine monohydrochloride, 0.02 mM PLP, 0.2 mg PsBCAT, and 0.05 mg BsOrnAT enzyme in a total volume of 5 ml at 30°C) [Zheng 2019]
Reaction and mechanism in Gluconobacter oxydans: L-leucine + 2-oxoglutarate = 4-methyl-2-oxopentanoate + L-glutamate (reaction mechanism of aminotransferases via external aldimine, quinonoid intermediate, ketimine, and carbinolamine, overview) [Bezsudnova 2017]
Natural substrates and products in Gluconobacter oxydans: L-isoleucine + 2-oxoglutarate <=> 3-methyl-2-oxopentanoate + L-glutamate [Tachiki 1973, Tachiki 1976]; L-leucine + 2-oxoglutarate <=> 4-methyl-2-oxopentanoate + L-glutamate [Tachiki 1973, Tachiki 1976]; L-valine + 2-oxoglutarate <=> 3-methyl-2-oxobutanoate + L-glutamate [Tachiki 1973, Tachiki 1976]
Substrates and products in Gluconobacter oxydans: L-citrulline and L-methionine are poor amino donors [Tachiki 1973]; L-2-aminobutyrate + 2-oxoglutarate <=> 2-oxobutanoate + L-glutamate [Tachiki 1976]; L-asparagine + 2-oxoglutarate <=> 2,4-dioxo-4-aminobutanoate + L-glutamate [Tachiki 1976]; L-aspartate + 4-methyl-2-oxopentanoate -> ? [Tachiki 1976]; L-glutamine + 2-oxoglutarate <=> 2,5-dioxo-5-aminopentanoate + L-glutamate [Tachiki 1976]; L-leucine + pyruvate <=> 2-oxoisohexanoate + L-alanine (2-oxoglutarate 100%, relative rate 1%) [Tachiki 1976]; L-methionine + 2-oxoglutarate <=> 4-methylsulfanyl-2-oxobutanoate + L-glutamate [Tachiki 1976, Bezsudnova 2017]; L-norleucine + 2-oxoglutarate <=> 2-oxohexanoate + L-glutamate [Tachiki 1976]; L-norvaline + 2-oxoglutarate <=> 2-oxopentanoate + L-glutamate [Tachiki 1976]; L-phenylalanine + 2-oxoglutarate <=> phenylpyruvate + L-glutamate [Tachiki 1976, Bezsudnova 2017]; L-tryptophan + 2-oxoglutarate <=> 2-oxo-3-indolylpropanoate + L-glutamate [Tachiki 1976, Bezsudnova 2017]; L-tyrosine + 2-oxoglutarate <=> p-hydroxyphenylpyruvate + L-glutamate [Tachiki 1976]; L-aspartic acid, L-arginine, L-citrulline, L-lysine, L-ornithine, L-alanine, beta-alanine and gamma-aminobutyrate are not amino donors, oxalaceteate and glyoxylate are not amino acceptors, pyruvate is a weak amino acceptor, relative activity 1% [Tachiki 1976]; 2-oxovalerate + L-glutamate <=> norvaline + 2-oxoglutarate [Bezsudnova 2017]; 4-methyl-2-oxopentanoate + L-glutamate <=> L-leucine + 2-oxoglutarate [Bezsudnova 2017]; L-aspartate + 2-oxoglutarate <=> oxaloacetate + L-glutamate [Bezsudnova 2017]; L-isoleucine + 2-oxoglutarate <=> 3-methyl-2-oxopentanoate + L-glutamate [Bezsudnova 2017]; L-leucine + 2-oxoglutarate <=> 4-methyl-2-oxopentanoate + L-glutamate (high activity) [Bezsudnova 2017]; L-valine + 2-oxoglutarate <=> 3-methyl-2-oxobutanoate + L-glutamate [Bezsudnova 2017]; the substrate preference of 2-oxoacids is specific for 2-oxoglutarate, and for amino acids it is L-Leu > L-Ile > L-Val > L-norLeu > L-norVal > L-Met > L-Phe > L-Asp > L-Trp [Bezsudnova 2017]; norleucine + 2-oxoglutarate <=> 2-oxohexanoate + L-glutamate [Bezsudnova 2017]; norvaline + 2-oxoglutarate <=> 2-oxovalerate + L-glutamate [Bezsudnova 2017]
Cofactors in Gluconobacter oxydans: pyridoxine 5'-phosphate, pyridoxal, pyridoxamine and pyridoxine are not effective as coenzymes [Tachiki 1976]; pyridoxal 5'-phosphate (Km 0.00053 mM) [Tachiki 1976]; pyridoxamine 5'-phosphate (Km 0.00062 mM) [Tachiki 1976]; pyridoxal 5'-phosphate (PLP, dependent on) [Bezsudnova 2017]
Activators (+) in Gluconobacter oxydans: 2-mercaptoethanol (1.0 mM, relative activity 101%) [Tachiki 1976]; alpha,alpha'-dipyridyl (1.0 mM, relative activity 103%) [Tachiki 1976]; EDTA (1.0 mM, relative activity 108%) [Tachiki 1976]; glutathione (1.0 mM, relative activity 109%) [Tachiki 1976]; neocuproin (1.0 mM, relative activity 106%) [Tachiki 1976]; o-phenanthroline (1.0 mM, relative activity 108%) [Tachiki 1976]; thioglycolate (1.0 mM, relative activity 101%) [Tachiki 1976]
Inhibitors (-) in Gluconobacter oxydans: HgCl2 [Tachiki 1976]; hydroxylamine [Tachiki 1976]; p-chloromercuribenzoate [Tachiki 1976]; phenylhydrazine [Tachiki 1976]
KM in Gluconobacter oxydans: 0.33 mM for 2-oxoisopentanoate (pH 8.0, 37°C) [Tachiki 1976]; 0.91 mM for 2-Oxoisohexanoate (pH 8.0, 37°C) [Tachiki 1976]; 1.7 mM for L-norleucine (pH 8.3, 37°C, 4-methyl-2-oxopentanoate as amino group acceptor) [Tachiki 1976]; 1.82 mM for L-leucine (pH 8.0, 37°C) [Tachiki 1976]; 2.5 mM for 2-oxo-3-methylpentanoate (pH 8.0, 37°C) [Tachiki 1976]; 3.03 mM for L-isoleucine (pH 8.0, 37°C) [Tachiki 1976]; 4.57 mM for 2-oxoglutarate (pH 8.0, 37°C, leucine as amino group donor) [Tachiki 1976]; 4.7 mM for L-norvaline (pH 8.3, 37°C, 4-methyl-2-oxopentanoate as amino group acceptor) [Tachiki 1976]; 5.72 mM for 2-oxoglutarate (pH 8.0, 37°C, valine as amino group donor) [Tachiki 1976]; 6.45 mM for L-valine (pH 8.0, 37°C, 2-oxoglutarate as amino group acceptor) [Tachiki 1976]; 6.67 mM for 2-oxoglutarate (pH 8.0, 37°C, isoleucine as amino group donor) [Tachiki 1976]; 10 mM for L-aspartate (pH 8.3, 37°C, 4-methyl-2-oxopentanoate as amino group acceptor) [Tachiki 1976]; 16.7 mM for glutamate (pH 8.0, 37°C, leucine as amino group donor) [Tachiki 1976]; 18.2 mM for L-glutamate (pH 8.0, 37°C, isoleucine as amino group donor) [Tachiki 1976]; 25 mM for L-glutamate (pH 8.0, 37°C, valine as amino group donor) [Tachiki 1976]; 1.82 mM for L-leucine (pH 9.0, 37°C) [Bezsudnova 2017]; 4.57 mM for 2-oxoglutarate (pH 9.0, 37°C) [Bezsudnova 2017]; 16.7 mM for L-glutamate (pH 9.0, 37°C) [Bezsudnova 2017]
Specific activity in Gluconobacter oxydans: 49.7 µmol/min/mg [Tachiki 1973]; 42.8 µmol/min/mg [Tachiki 1976]; 42.8 µmol/min/mg (pH 9.0, 37°C, substrate L-leucine) [Bezsudnova 2017]
Function in Gluconobacter oxydans: evolution (branched-chain amino acid aminotransferases (BCATs) differ from other (S)-selective transaminases (TAs) in 3D-structure and organization of the PLP-binding domain. Unlike other (S)-selective TAs, BCATs belong to the PLP fold type IV and are characterized by the proton transfer on the re-face of PLP, in contrast to the si-specificity of proton transfer in fold type I (S)-selective TAs. Moreover, BCATs are the only (S)-selective enzymes within fold type IV TAs. Dual substrate recognition in BCATs is implemented via the lock and key mechanism without side-chain rearrangements of the active site residues. Another feature of the active site organization in BCATs is the binding of the substrate alpha-COOH group on the P-side of the active site near the PLP phosphate group. Close localization of two charged groups seems to increase the effectiveness of external aldimine formation in BCAT catalysis) [Bezsudnova 2017]; metabolism (BCAT are the key enzymes of BCAA metabolism in all organisms) [Bezsudnova 2017]; structure-function analysis and substrate specificity, comparisons, overview [Bezsudnova 2017]; physiological function (branched-chain amino acid aminotransferases (BCATs) catalyze reversible stereoselective transamination of branched-chain amino acids (BCAAs) L-leucine, L-isoleucine, and L-valine. The catalysis proceeds through the ping-pong mechanism with the assistance of the cofactor pyridoxal 5'-phosphate (PLP)) [Bezsudnova 2017]
Subunits in Gluconobacter oxydans: homodimer (2 * 39000, SDS-PAGE) [Bezsudnova 2017]
Molecular weight in Gluconobacter oxydans: 80000 Da (sedimentation equilibrium) [Tachiki 1976]; 82000 Da (gel filtration) [Tachiki 1976]
pH optimum in Gluconobacter oxydans: 8.5-9 [Tachiki 1973]; 9 [Tachiki 1976]; 9 (assay at) [Bezsudnova 2017]
Temperature optimum in Gluconobacter oxydans: 40-45 °C [Tachiki 1976]; 37 °C (assay at) [Bezsudnova 2017]
pH stability in Gluconobacter oxydans: 5.5-6 (most stable in this range) [Tachiki 1976]
Thermal stability in Gluconobacter oxydans: 40 °C (stable at 0-30°C, rapidly inactivated over 40°C at pH 6.0) [Tachiki 1976]
Purification in Gluconobacter oxydans: partial [Tachiki 1973]
Reaction and mechanism in Vulcanisaeta moutnovskia: L-leucine + 2-oxoglutarate = 4-methyl-2-oxopentanoate + L-glutamate (reaction mechanism of aminotransferases via external aldimine, quinonoid intermediate, ketimine, and carbinolamine, overview) [Bezsudnova 2017]
Substrates and products in Vulcanisaeta moutnovskia: 2-oxo-3-indolylpropanoate + L-leucine <=> L-tryptophan + 4-methyl-2-oxovalerate [Bezsudnova 2017, Stekhanova 2017]; 2-oxobutyrate + L-leucine <=> 2-aminobutyrate + 4-methyl-2-oxovalerate [Bezsudnova 2017, Stekhanova 2017]; 3-methyl-2-oxopentanoate + L-leucine <=> L-isoleucine + 4-methyl-2-oxovalerate [Bezsudnova 2017, Stekhanova 2017]; 4-methyl-2-oxopentanoate + L-leucine <=> L-leucine + 4-methyl-2-oxovalerate [Bezsudnova 2017, Stekhanova 2017]; L-alanine + 4-methyl-2-oxovalerate <=> pyruvate + L-leucine [Bezsudnova 2017, Stekhanova 2017]; L-isoleucine + 4-methyl-2-oxovalerate <=> 3-methyl-2-oxopentanoate + L-leucine [Bezsudnova 2017, Stekhanova 2017]; L-leucine + 4-methyl-2-oxovalerate <=> 4-methyl-2-oxopentanoate + L-leucine [Bezsudnova 2017, Stekhanova 2017]; L-lysine + 4-methyl-2-oxovalerate <=> 2-oxo-6-aminohexanoate + L-leucine [Bezsudnova 2017]; L-methionine + 4-methyl-2-oxovalerate <=> 4-methylsulfanyl-2-oxobutanoate + L-leucine [Bezsudnova 2017, Stekhanova 2017]; L-norleucine + 4-methyl-2-oxovalerate <=> 2-oxohexanoate + L-leucine [Bezsudnova 2017, Stekhanova 2017]; L-norvaline + 4-methyl-2-oxovalerate <=> 2-oxovalerate + L-leucine [Bezsudnova 2017, Stekhanova 2017]; L-ornithine + 4-methyl-2-oxovalerate <=> ? + L-leucine [Bezsudnova 2017, Stekhanova 2017]; L-phenylalanine + 4-methyl-2-oxovalerate <=> phenylpyruvate + L-leucine [Bezsudnova 2017, Stekhanova 2017]; L-threonine + 4-methyl-2-oxovalerate <=> 2-oxo-3-hydroxybutyrate + L-leucine [Bezsudnova 2017, Stekhanova 2017]; L-tryptophan + pyruvate <=> 2-oxo-3-indolylpropanoate + L-alanine [Bezsudnova 2017]; L-valine + 4-methyl-2-oxovalerate <=> 3-methyl-2-oxobutanoate + L-leucine [Bezsudnova 2017, Stekhanova 2017]; the substrate preference of 2-oxoacids is 2-oxobutyrate > 4-methyl-2-oxovalerate = indole-3-pyruvate (L-Trp) > 3-methyl-2-oxovalerate > pyruvate, and for amino acids it is L-Met > L-ornithine > L-Lys > L-Thr > L-Val > L-norVal > L-Ile > L-Leu > L-norLeu > L-Ala > L-Phe > L-Trp [Bezsudnova 2017]; pyruvate + L-alanine <=> L-alanine + pyruvate [Bezsudnova 2017, Stekhanova 2017]; 2-methylbenzylamine + 4-methyl-2-oxovalerate <=> acetophenone + L-leucine [Stekhanova 2017]; DL-lysine + 4-methyl-2-oxovalerate <=> 2-oxo-6-aminohexanoate + L-leucine [Stekhanova 2017]; DL-tryptophan + pyruvate <=> 2-oxo-3-indolylpropanoate + L-alanine [Stekhanova 2017]; L-cysteine + 4-methyl-2-oxovalerate <=> 2-oxo-3-thiobutyrate + L-leucine [Stekhanova 2017]; enzyme VMUT0738 displays broad and atypical substrate specificity. It shows absence of activity toward acidic substrates, high activity toward basic ones, and low but detectable activity toward the (R)-enantiomer of 2-methylbenzylamine. VMUT0738 shows specificity for typical BCAT substrates, L-branched-chain amino acids (BCAAs) and corresponding keto acids. The same or higher level of activity is observed in the overall reaction with aromatic amino acids, methionine, threonine and 2-aminobuturic acid. But activity with 2-oxoglutarate, which is a typical BCAT amino acceptor, is not detected at a concentration range from 0.5 to 20 mM. VMUT0738 is not active with both the corresponding amino acid Glu and another acidic amino acid (Asp). On the contrary, the specific activity of VMUT0738 with the basic amino acids ornithine, lysine and arginine is high. Enzyme VMUT0738 shows high stereospecificity for L-amino acids, no preference for BCAAs, exhibits unusual substrate specificity toward substrates with a basic side chain, and has no activity toward substrates with an acidic side chain [Stekhanova 2017]
Substrates and products in Vulcanisaeta moutnovskia: pyruvate + L-leucine <=> L-alanine + 4-methyl-2-oxovalerate [Stekhanova 2017]
Cofactors in Vulcanisaeta moutnovskia: pyridoxal 5'-phosphate (PLP, dependent on) [Bezsudnova 2017, Stekhanova 2017]
KM in Vulcanisaeta moutnovskia: 0.84 mM for L-norvaline (pH 8.0, 65°C) [Stekhanova 2017]; 1.17 mM for L-valine (pH 8.0, 65°C) [Stekhanova 2017]; 7.95 mM for L-ornithine (pH 8.0, 65°C) [Stekhanova 2017]
kcat in Vulcanisaeta moutnovskia: 2.07 s-1 for L-norvaline (pH 8.0, 65°C) [Stekhanova 2017]; 2.1 s-1 for L-valine (pH 8.0, 65°C) [Stekhanova 2017]; 2.44 s-1 for L-ornithine (pH 8.0, 65°C) [Stekhanova 2017]
kcat/KM in Vulcanisaeta moutnovskia: 0.31 mM-1 s-1 for L-ornithine (pH 8.0, 65°C) [Stekhanova 2017]; 1.8 mM-1 s-1 for L-valine (pH 8.0, 65°C) [Stekhanova 2017]; 2.46 mM-1 s-1 for L-norvaline (pH 8.0, 65°C) [Stekhanova 2017]
Specific activity in Vulcanisaeta moutnovskia: 1.7 µmol/min/mg (pH 8.0, 65°C, substrate L-leucine) [Bezsudnova 2017]; 0.0076 µmol/min/mg (substrate 2-methylbenzylamine, purified recombinant His-tagged enzyme, pH 8.0, 65°C) [Stekhanova 2017]; 0.23 µmol/min/mg (substrate pyruvate, with valine, purified recombinant His-tagged enzyme, pH 8.0, 65°C) [Stekhanova 2017]; 0.83 µmol/min/mg (substrate 3-methyl-2-oxovalerate, purified recombinant His-tagged enzyme, pH 8.0, 65°C) [Stekhanova 2017]; 1.1 µmol/min/mg (substrate DL-tryptophan, purified recombinant His-tagged enzyme, pH 8.0, 65°C) [Stekhanova 2017]; 1.6 µmol/min/mg (substrate L-cysteine, purified recombinant His-tagged enzyme, pH 8.0, 65°C) [Stekhanova 2017]; 1.6 µmol/min/mg (substrate L-phenylalanine, purified recombinant His-tagged enzyme, pH 8.0, 65°C) [Stekhanova 2017]; 1.65 µmol/min/mg (substrate 4-methyl-2-oxovalerate, purified recombinant His-tagged enzyme, pH 8.0, 65°C) [Stekhanova 2017]; 1.65 µmol/min/mg (substrate L-norleucine, purified recombinant His-tagged enzyme, pH 8.0, 65°C) [Stekhanova 2017]; 1.72 µmol/min/mg (substrate L-leucine, purified recombinant His-tagged enzyme, pH 8.0, 65°C) [Stekhanova 2017]; 1.76 µmol/min/mg (substrate L-histidine, purified recombinant His-tagged enzyme, pH 8.0, 65°C) [Stekhanova 2017]; 1.76 µmol/min/mg (substrate L-isoleucine, purified recombinant His-tagged enzyme, pH 8.0, 65°C) [Stekhanova 2017]; 1.88 µmol/min/mg (substrate indole-3-pyruvate, purified recombinant His-tagged enzyme, pH 8.0, 65°C) [Stekhanova 2017]; 2.64 µmol/min/mg (substrate L-arginine, purified recombinant His-tagged enzyme, pH 8.0, 65°C) [Stekhanova 2017]; 2.96 µmol/min/mg (substrate L-norvaline, purified recombinant His-tagged enzyme, pH 8.0, 65°C) [Stekhanova 2017]; 2.97 µmol/min/mg (substrate 2-aminobutyrate, purified recombinant His-tagged enzyme, pH 8.0, 65°C) [Stekhanova 2017]; 3 µmol/min/mg (substrate L-valine, purified recombinant His-tagged enzyme, pH 8.0, 65°C) [Stekhanova 2017]; 3.1 µmol/min/mg (substrate 2-oxobutyrate, purified recombinant His-tagged enzyme, pH 8.0, 65°C) [Stekhanova 2017]; 3.56 µmol/min/mg (substrate L-threonine, purified recombinant His-tagged enzyme, pH 8.0, 65°C) [Stekhanova 2017]; 3.9 µmol/min/mg (substrate L-ornithine, purified recombinant His-tagged enzyme, pH 8.0, 65°C) [Stekhanova 2017]; 3.93 µmol/min/mg (substrate DL-lysine, purified recombinant His-tagged enzyme, pH 8.0, 65°C) [Stekhanova 2017]; 4.37 µmol/min/mg (substrate L-methionine, purified recombinant His-tagged enzyme, pH 8.0, 65°C) [Stekhanova 2017]
Function in Vulcanisaeta moutnovskia: evolution (branched-chain amino acid aminotransferases (BCATs) differ from other (S)-selective transaminases (TAs) in 3D-structure and organization of the PLP-binding domain. Unlike other (S)-selective TAs, BCATs belong to the PLP fold type IV and are characterized by the proton transfer on the re-face of PLP, in contrast to the si-specificity of proton transfer in fold type I (S)-selective TAs. Moreover, BCATs are the only (S)-selective enzymes within fold type IV TAs. Dual substrate recognition in BCATs is implemented via the lock and key mechanism without side-chain rearrangements of the active site residues. Another feature of the active site organization in BCATs is the binding of the substrate alpha-COOH group on the P-side of the active site near the PLP phosphate group. Close localization of two charged groups seems to increase the effectiveness of external aldimine formation in BCAT catalysis) [Bezsudnova 2017]; metabolism (BCAT are the key enzymes of BCAA metabolism in all organisms) [Bezsudnova 2017]; structure-function analysis and substrate specificity, comparisons, overview [Bezsudnova 2017]; physiological function (branched-chain amino acid aminotransferases (BCATs) catalyze reversible stereoselective transamination of branched-chain amino acids (BCAAs) L-leucine, L-isoleucine, and L-valine. The catalysis proceeds through the ping-pong mechanism with the assistance of the cofactor pyridoxal 5'-phosphate (PLP)) [Bezsudnova 2017]; evolution (branched-chain amino acid aminotransferases (BCATs) belong to fold-type IV class of PLP enzymes and are referred to as alpha-aminotransferases. Sequence alignment reveals two motifs (V/I)xLDxR and PFG(K/H)YL characteristic of BCATs from species of the related genera Vulcanisaeta, Pyrobaculum and Thermoproteus that might be responsible for the unique substrate recognition profile of the enzyme) [Stekhanova 2017]; enzyme structure comparisons, overview [Stekhanova 2017]
Source tissue in Vulcanisaeta moutnovskia: Vulcanisaeta moutnovskia strain 768-28 is an obligately anaerobic acidophile with a pH range of growth from pH 3.5 to 6.5 and a temperature range of growth from 60 to 98°C [Stekhanova 2017]
Subunits in Vulcanisaeta moutnovskia: homotetramer (4 * 35300, SDS-PAGE) [Bezsudnova 2017]; homotetramer (4 * 36800, a dimer of dimers, recombinant His6-tagged enzyme, SDS-PAGE) [Stekhanova 2017]; the catalytically competent unit of BCATs is a dimer [Stekhanova 2017]
Molecular weight in Vulcanisaeta moutnovskia: 145000 Da (recombinant His6-tagged enzyme, gel filtration) [Stekhanova 2017]
pH optimum in Vulcanisaeta moutnovskia: 8 (assay at) [Bezsudnova 2017]; 8 [Stekhanova 2017]
Temperature optimum in Vulcanisaeta moutnovskia: 65 °C (assay at) [Bezsudnova 2017]; 65-70 °C (assay at) [Stekhanova 2017]
Temperature range in Vulcanisaeta moutnovskia: 60-90 °C (activity of VMUT0738 increases with a rise in the temperature from 60°C to 90°C) [Stekhanova 2017]
Thermal stability in Vulcanisaeta moutnovskia: 70 °C (purified enzyme VMUT0738, 24 h, 73% of the initial activity remains) [Stekhanova 2017]
Oxidation stability in Vulcanisaeta moutnovskia: the enzyme activity in the presence of 15% v/v organic solvents showes significant tolerance of VMUT0738 to solvents [Stekhanova 2017]
Cloning in Vulcanisaeta moutnovskia: gene Vmut_0738, DNA and amino acid sequence determination and analysis, sequence comparisons, recombinant expression of His6-tagged enzyme in Escherichia coli strain DLT1270 from vector pQE30_Vmut0738 [Stekhanova 2017]
Purification in Vulcanisaeta moutnovskia: recombinant His6-tagged enzyme from Escherichia coli strain DLT1270 by nickel affinity chromatography and gel filtration [Stekhanova 2017]
Reaction and mechanism in Thermoproteus uzoniensis: L-leucine + 2-oxoglutarate = 4-methyl-2-oxopentanoate + L-glutamate (reaction mechanism of aminotransferases via external aldimine, quinonoid intermediate, ketimine, and carbinolamine, overview) [Bezsudnova 2017]
Natural substrates and products in Thermoproteus uzoniensis: L-isoleucine + 2-oxobutyrate <=> 3-methyl-2-oxopentanoate + 2-aminobutyrate [Bezsudnova 2016]; L-leucine + 2-oxobutyrate <=> 4-methyl-2-oxopentanoate + 2-aminobutyrate [Bezsudnova 2016]; L-valine + 2-oxobutyrate <=> 3-methyl-2-oxobutanoate + 2-aminobutyrate [Bezsudnova 2016]
Substrates and products in Thermoproteus uzoniensis: (R)-alpha-methylbenzylamine + pyruvate -> alpha-methylbenzaldehyde + L-alanine (small but significant activity, the (S)-enantiomer is not a substrate) [Boyko 2016]; L-alanine + 4-methyl-2-oxopentanoate -> pyruvate + L-leucine (no substrate: D-alanine) [Boyko 2016]; L-isoleucine + pyruvate -> 2-oxoisohexanoate + L-alanine [Boyko 2016]; L-leucine + pyruvate -> 4-methyl-2-oxopentanoate + L-alanine [Boyko 2016]; L-valine + pyruvate -> 3-methyl-2-oxobutanoate + L-alanine [Boyko 2016]; 4-methyl-2-oxopentanoate + L-alanine <=> L-leucine + pyruvate [Bezsudnova 2016]; L-glutamine + 2-oxobutyrate <=> 2,5-dioxo-5-aminopentanoate + 2-aminobutyrate [Bezsudnova 2016]; L-homoserine + 2-oxobutyrate <=> ? + 2-aminobutyrate [Bezsudnova 2016]; L-leucine + pyruvate <=> 4-methyl-2-oxopentanoate + L-alanine [Bezsudnova 2016]; L-methionine + 2-oxobutyrate <=> 4-methylsulfanyl-2-oxobutanoate + 2-aminobutyrate [Bezsudnova 2016]; L-threonine + 2-oxobutyrate <=> 2-oxo-3-hydroxybutyrate + 2-aminobutyrate [Bezsudnova 2016]; enzyme TUZN1299 is highly active toward branched-chain amino acids (BCAAs), positively charged amino acids, L-methionine, L-threonine, L-homoserine, L-glutamine, as well as toward 2-oxobutyrate and keto analogues of BCAAs, whereas L-glutamate and 2-oxoglutarate are not converted in the overall reaction. The enzyme shows the highest specificity to BCAAs and their keto analogues. Glu188 forms a novel binding site for positively charged and polar side-chains of amino acids. Lack of accommodation for 2-oxoglutarate and L-glutamate is due to the unique orientation and chemical properties of residues 102-106 in the loop forming the A-pocket, molecular modelling and molecular mechanism, overview. The productive binding of 2-oxooglutarate and L-glutamate (both featuring negatively charged side-chains) in the active site of PMP-enzyme and PLP-enzyme models, respectively, is not observed [Bezsudnova 2016]; 2-oxobutyrate + L-glutamate <=> 2-aminobutyrate + 2-oxoglutarate [Bezsudnova 2017]; 3-methyl-2-oxopentanoate + L-glutamate <=> L-isoleucine + 2-oxoglutarate [Bezsudnova 2017]; 4-methyl-2-oxopentanoate + L-glutamate <=> L-leucine + 2-oxoglutarate [Bezsudnova 2017]; L-alanine + 2-oxoglutarate <=> pyruvate + L-glutamate [Bezsudnova 2017]; L-histidine + 2-oxoglutarate <=> 2-oxo-3-imidazolpropanoate + L-glutamate [Bezsudnova 2017]; L-isoleucine + 2-oxoglutarate <=> 3-methyl-2-oxopentanoate + L-glutamate [Bezsudnova 2017]; L-leucine + 2-oxoglutarate <=> 4-methyl-2-oxopentanoate + L-glutamate [Bezsudnova 2017]
Substrates and products in Thermoproteus uzoniensis: L-lysine + pyruvate <=> 2-oxo-6-aminohexanoate + L-alanine [Bezsudnova 2017]; L-methionine + 2-oxoglutarate <=> 4-methylsulfanyl-2-oxobutanoate + L-glutamate [Bezsudnova 2017]; L-ornithine + 2-oxoglutarate <=> ? + L-glutamate [Bezsudnova 2017]; L-phenylalanine + 2-oxoglutarate <=> phenylpyruvate + L-glutamate [Bezsudnova 2017]; L-threonine + 2-oxoglutarate <=> 2-oxo-3-hydroxybutyrate + L-glutamate [Bezsudnova 2017]; L-valine + 2-oxoglutarate <=> 3-methyl-2-oxobutanoate + L-glutamate [Bezsudnova 2017]; the substrate preference of 2-oxoacids is 2-oxobutyrate > 4-methyl-2-oxovalerate = 3-methyl-2-oxovalerate = pyruvate, and for amino acids it is L-Met > L-ornithine > L-Thr > L-Val > L-norVal > L-His > L-Ile = L-Leu = L-norLeu > L-Phe > L-Ala > L-Lys [Bezsudnova 2017]; norleucine + 2-oxoglutarate <=> 2-oxohexanoate + L-glutamate [Bezsudnova 2017]; norvaline + 2-oxoglutarate <=> 2-oxovalerate + L-glutamate [Bezsudnova 2017]; pyruvate + L-alanine <=> L-alanine + pyruvate [Bezsudnova 2017]
Cofactors in Thermoproteus uzoniensis: pyridoxal 5'-phosphate (covalently bound to conserved residue Lys150, crystallization data) [Boyko 2016]; pyridoxal 5'-phosphate (PLP, dependent on) [Bezsudnova 2016, Bezsudnova 2017]
Inhibitors (-) in Thermoproteus uzoniensis: 3-methyl-2-oxovalerate (enzyme TUZN1299 is inhibited by keto acceptors in substrate inhibition, the maximum activity toward 4-methyl-2-oxovalerate and 3-methyl-2-oxovalerate in the reaction with L-alanine is achieved at a concentration of keto acids 1 mM, at 20 mM the specific activity of the enzyme decreases by 60% and 80%, respectively) [Bezsudnova 2016]; 4-methyl-2-oxovalerate (enzyme TUZN1299 is inhibited by keto acceptors in substrate inhibition, the maximum activity toward 4-methyl-2-oxovalerate and 3-methyl-2-oxovalerate in the reaction with L-alanine is achieved at a concentration of keto acids 1 mM, at 20 mM the specific activity of the enzyme decreases by 60% and 80%, respectively) [Bezsudnova 2016]
KM in Thermoproteus uzoniensis: stopped-flow kinetics analysis of half-transamination reactions, steady-state kinetics [Bezsudnova 2016]; 0.15 mM for 4-methyl-2-oxopentanoate (pH 8.0, 65°C) [Bezsudnova 2016]; 0.21 mM for L-leucine (pH 8.0, 65°C) [Bezsudnova 2016, Bezsudnova 2017]; 16 mM for pyruvate (pH 8.0, 65°C) [Bezsudnova 2016]; 62 mM for L-alanine (pH 8.0, 65°C) [Bezsudnova 2016]; 16 mM for 2-oxoglutarate (pH 8.0, 65°C) [Bezsudnova 2017]
kcat in Thermoproteus uzoniensis: 1.31 s-1 for L-leucine (pH 8.0, 65°C) [Bezsudnova 2016]; 1.78 s-1 for pyruvate (pH 8.0, 65°C) [Bezsudnova 2016]; 2.7 s-1 for L-alanine (pH 8.0, 65°C) [Bezsudnova 2016]; 3 s-1 for 4-methyl-2-oxopentanoate (pH 8.0, 65°C) [Bezsudnova 2016]
kcat/KM in Thermoproteus uzoniensis: 0.044 mM-1 s-1 for L-alanine (pH 8.0, 65°C) [Bezsudnova 2016]; 0.11 mM-1 s-1 for pyruvate (pH 8.0, 65°C) [Bezsudnova 2016]; 6.24 mM-1 s-1 for L-leucine (pH 8.0, 65°C) [Bezsudnova 2016]; 20 mM-1 s-1 for 4-methyl-2-oxopentanoate (pH 8.0, 65°C) [Bezsudnova 2016]
Specific activity in Thermoproteus uzoniensis: 0.77 µmol/min/mg (substrate L-alanine, pH 8.0, 65°C) [Boyko 2016]; 1 µmol/min/mg (substrate L-isoleucine, pH 8.0, 65°C) [Boyko 2016]; 1.7 µmol/min/mg (substrate L-leucine, pH 8.0, 65°C) [Boyko 2016]; 3.6 µmol/min/mg (substrate L-valine, pH 8.0, 65°C) [Boyko 2016]; 1.7 µmol/min/mg (pH 8.0, 65°C, substrate L-leucine) [Bezsudnova 2017]
Function in Thermoproteus uzoniensis: evolution (the enzyme belongs to the PLP-dependent fold-type IV branched-chain amino acid aminotransferases (BCATs) from archaea, docking study and identification of subfamily-specific positions, overview) [Bezsudnova 2016]; molecular docking of 2-oxoglutarate, L-ornithine and L-glutamate into the molecular model of TUZN1299 [Bezsudnova 2016]; evolution (branched-chain amino acid aminotransferases (BCATs) differ from other (S)-selective transaminases (TAs) in 3D-structure and organization of the PLP-binding domain. Unlike other (S)-selective TAs, BCATs belong to the PLP fold type IV and are characterized by the proton transfer on the re-face of PLP, in contrast to the si-specificity of proton transfer in fold type I (S)-selective TAs. Moreover, BCATs are the only (S)-selective enzymes within fold type IV TAs. Dual substrate recognition in BCATs is implemented via the lock and key mechanism without side-chain rearrangements of the active site residues. Another feature of the active site organization in BCATs is the binding of the substrate alpha-COOH group on the P-side of the active site near the PLP phosphate group. Close localization of two charged groups seems to increase the effectiveness of external aldimine formation in BCAT catalysis) [Bezsudnova 2017]; metabolism (BCAT are the key enzymes of BCAA metabolism in all organisms) [Bezsudnova 2017]; structure-function analysis and substrate specificity, comparisons, overview [Bezsudnova 2017]; physiological function (branched-chain amino acid aminotransferases (BCATs) catalyze reversible stereoselective transamination of branched-chain amino acids (BCAAs) L-leucine, L-isoleucine, and L-valine. The catalysis proceeds through the ping-pong mechanism with the assistance of the cofactor pyridoxal 5'-phosphate (PLP)) [Bezsudnova 2017]
Subunits in Thermoproteus uzoniensis: dimer (2 * 32800, calculated) [Boyko 2016]; homodimer (2 * 32800, SDS-PAGE) [Bezsudnova 2017]
Molecular weight in Thermoproteus uzoniensis: 32800 Da (2 * 32800, calculated) [Boyko 2016]; 60000 Da (gel filtration) [Boyko 2016]
pH optimum in Thermoproteus uzoniensis: 8 (assay at) [Bezsudnova 2016, Bezsudnova 2017]
pH range in Thermoproteus uzoniensis: 6-10 (the enzyme activity increases from pH 6.0 to pH 10.0 at 65°C) [Bezsudnova 2016]
Temperature optimum in Thermoproteus uzoniensis: 95 °C (reaction rate increases with increasing temperature up to 95°C) [Boyko 2016]; 65 °C (assay at) [Bezsudnova 2016, Bezsudnova 2017]
Thermal stability in Thermoproteus uzoniensis: 70 °C (5 h, no loss of activity, 24 h, about 65% residual activity) [Boyko 2016]
Crystal structure in Thermoproteus uzoniensis: to 2.0 A resolution, three protein subunit per asymmetric unit. The subunit has a pyridoxal phosphate type IV fold and consisits of a small domain, a larege domain and an interdomain loop [Boyko 2016]
Cloning in Thermoproteus uzoniensis: expression in Escherichia coli [Boyko 2016]

Enzyme: EC 2.6.1.42: branched-chain-amino-acid transaminase.
Names used in Pseudomonas sp.: BcaT [Zheng 2019, Bezsudnova 2017]; branched-chain amino acid aminotransferase [Zheng 2019, Bezsudnova 2017]; PsBCAT [Zheng 2019]
Protein in Gluconobacter oxydans: IFO 3172, synonym Gluconobacter suboxydans [Tachiki 1973, Tachiki 1976]; GOX0450 (Q5FTR3) [Bezsudnova 2017]
Names used in Gluconobacter oxydans: L-leucine-alpha-ketoglutarate transaminase [Tachiki 1973, Tachiki 1976]; alpha-KGA [Tachiki 1976]; BcaT [Bezsudnova 2017]; branched-chain amino acid aminotransferase [Bezsudnova 2017]; IlvE [Bezsudnova 2017]
Protein in Vulcanisaeta moutnovskia: ilvE (F0QW25) [Bezsudnova 2017]; ilvE (F0QW25) (isolated from a hot spring in Kamchatka, Russia) [Stekhanova 2017]
Names used in Vulcanisaeta moutnovskia: BcaT [Bezsudnova 2017, Stekhanova 2017]; branched-chain amino acid aminotransferase [Bezsudnova 2017, Stekhanova 2017]; IlvE [Bezsudnova 2017]; VMUT0738 [Stekhanova 2017]; VMUT_0738 (locus name) [Stekhanova 2017]
Protein in Thermoproteus uzoniensis: ilvE (F2L0W0) [Boyko 2016, Bezsudnova 2016, Bezsudnova 2017]
Names used in Thermoproteus uzoniensis: TUZN1299 [Boyko 2016, Bezsudnova 2016]; BcaT [Bezsudnova 2016, Bezsudnova 2017]; branched-chain amino acid aminotransferase [Bezsudnova 2016, Bezsudnova 2017]; IlvE [Bezsudnova 2017]

References:
[Tachiki 1973] Tachiki, T.; Tochikura, T. Separation of L-leucine-pyruvate and L-leucine-alpha-ketoglutarate transaminases in Acetobacter suboxydans and identification of their reaction products (1973), Agric. Biol. Chem., 37, 1439-1448.
[Tachiki 1976] Tachiki, T.; Tochikura, T. Purification and characterization of L-leucine-alpha-ketoglutarate transaminase from Acetobacter suboxydans (1976), Agric. Biol. Chem., 40, 2187-2192.
[Koide 1977] Koide, Y.; Honma, M.; Shimomura, T. Branched chain amino acid aminotransferase of Pseudomonas sp. (1977), Agric. Biol. Chem., 41, 1171-1177.
[Boyko 2016] Boyko, K.M.; Stekhanova, T.N.; Nikolaeva, A.Y.; Mardanov, A.V.; Rakitin, A.L.; Ravin, N.V.; Bezsudnova, E.Y.; Popov, V.O. First structure of archaeal branched-chain amino acid aminotransferase from Thermoproteus uzoniensis specific for L-amino acids and R-amines (2016), Extremophiles, 20, 215-225.
[Zheng 2019] Zheng, X.; Cui, Y.; Li, T.; Li, R.; Guo, L.; Li, D.; Wu, B. Biochemical and structural characterization of a highly active branched-chain amino acid aminotransferase from Pseudomonas sp. for efficient biosynthesis of chiral amino acids (2019), Appl. Microbiol. Biotechnol., 103, 8051-8062 .
[Bezsudnova 2016] Bezsudnova, E.Y.; Stekhanova, T.N.; Suplatov, D.A.; Mardanov, A.V.; Ravin, N.V.; Popov, V.O. Experimental and computational studies on the unusual substrate specificity of branched-chain amino acid aminotransferase from Thermoproteus uzoniensis (2016), Arch. Biochem. Biophys., 607, 27-36 .
[Bezsudnova 2017] Bezsudnova, E.Y.; Boyko, K.M.; Popov, V.O. Properties of bacterial and archaeal branched-chain amino acid aminotransferases (2017), Biochemistry (Moscow), 82, 1572-1591 .
[Stekhanova 2017] Stekhanova, T.N.; Rakitin, A.L.; Mardanov, A.V.; Bezsudnova, E.Y.; Popov, V.O. A novel highly thermostable branched-chain amino acid aminotransferase from the crenarchaeon Vulcanisaeta moutnovskia (2017), Enzyme Microb. Technol., 96, 127-134 .